Organism: Pseudomonas aeruginosa PAO1
Location: Cytoplasmic
General function: cellular metabolic process, cellular biosynthetic process

Reactions:
PAMDB120411 => PAMDB120394

Gene Ontology:
Process: cellular metabolic process; cellular biosynthetic process

Protein: 5-methylthioribose-1-phosphate isomerase MtnA probable initiation factor 2 subunit (class 3) (PA3169)